sep01110 in Staphylococcus epidermidis ATCC 12228 (part 2 of 2)
Subsystem of Genome-scale metabolic model of Staphylococcus epidermidis ATCC 12228 (BioModels MODEL2012220002), a genome-scale metabolic model of Staphylococcus epidermidis ATCC 12228. It holds 274 reactions and 252 genes.

129. 2-isopropylmalate synthase (IPPS), EC 2.3.3.13
   3-Methyl-2-oxobutanoate + Acetyl-CoA + H2O → 3-Carboxy-3-hydroxy-4-methylpentanoate + CoA + H+  (cytosol)
   Genes: NP_765213.1

130. 2-isopropylmalate hydratase (IPPMIb), EC 4.2.1.33
   2-Isopropylmaleate + H2O ⇌ 3-Carboxy-3-hydroxy-4-methylpentanoate  (cytosol)
   Genes: NP_765215.1 and NP_765216.2

131. Alcohol dehydrogenase (ethanol) (ALCD2x), EC 1.1.1.1, 1.1.1.71
   Ethanol + NAD+ ⇌ Acetaldehyde + H+ + NADH  (cytosol)
   Genes: NP_763930.1

132. Aldehyde dehydrogenase (acetaldehyde, NAD) (ALDD2x), EC 1.2.1.3, 1.2.1.5
   Acetaldehyde + H2O + NAD+ → Acetate + 2 H+ + NADH  (cytosol)
   Genes: NP_765158.1 and NP_765626.1

133. Acetyl-CoA synthetase (ACS), EC 6.2.1.1
   Acetate + ATP + CoA → Acetyl-CoA + AMP + Diphosphate  (cytosol)
   Genes: NP_765716.1

134. Acetoin dehydrogenase (ACTDa)
   NADP+ + R Acetoin → H+ + NADPH + Diacetyl  (cytosol)
   Genes: NP_763752.1

135. R R  butanediol dehydrogenase (BTDD_RR), EC 1.1.1.4
   NAD+ + R R 2 3 Butanediol ⇌ H+ + NADH + R Acetoin  (cytosol)
   Genes: NP_765574.1

136. KARA1i, EC 1.1.1.86
   (S)-2-Acetolactate + H+ + NADPH → (R)-2,3-Dihydroxy-3-methylbutanoate + NADP+  (cytosol)
   Genes: NP_765212.1

137. Dihydroxy-acid dehydratase (2,3-dihydroxy-3-methylbutanoate) (DHAD1), EC 4.2.1.9
   (R)-2,3-Dihydroxy-3-methylbutanoate → 3-Methyl-2-oxobutanoate + H2O  (cytosol)
   Genes: NP_765209.1

138. 3-methyl-2-oxobutanoate hydroxymethyltransferase (MOHMT), EC 2.1.2.11
   3-Methyl-2-oxobutanoate + H2O + 5,10-Methylenetetrahydrofolate → 2-Dehydropantoate + 5,6,7,8-Tetrahydrofolate  (cytosol)
   Genes: NP_765696.1

139. 2-dehydropantoate 2-reductase (DPR), EC 1.1.1.169
   2-Dehydropantoate + H+ + NADPH → NADP+ + (R)-Pantoate  (cytosol)
   Genes: NP_765564.1 or NP_765697.1

140. Pantothenate synthase (PANTS), EC 6.3.2.1
   Beta-Alanine + ATP + (R)-Pantoate → AMP + H+ + (R)-Pantothenate + Diphosphate  (cytosol)
   Genes: NP_765695.1

141. 2-dehydropantoate formaldehyde-lyase (3-methyl-2-oxobutanoate-forming) (2DHPFALDL), EC 2.1.2.11, 4.1.2.12
   2-Dehydropantoate ⇌ 3-Methyl-2-oxobutanoate + Formaldehyde  (cytosol)
   Genes: NP_765730.1

142. 2-oxoisovalerate dehydrogenase (acylating; 3-methyl-2-oxobutanoate) (OIVD2), EC 1.2.1.25
   3-Methyl-2-oxobutanoate + CoA + NAD+ → CO2 + NADH + Isobutyryl-CoA  (cytosol)
   Genes: NP_763808.1 or (NP_764751.1 and NP_764752.1 and NP_764753.1)

143. Alcohol dehydrogenase (methanol) (ALCD1), EC 1.1.1.244
   Formaldehyde + H+ + NADH → Methanol + NAD+  (cytosol)
   Genes: NP_764571.1

144. Glycine cleavage complex (GCCb), EC 2.1.2.10
   5,6,7,8-Tetrahydrofolate + S Aminomethyldihydrolipoylprotein CH6NS2X → 5,10-Methylenetetrahydrofolate + Ammonium + Dihydrolipolprotein H2S2X  (cytosol)
   Genes: NP_764151.1 and NP_764777.1

145. Glycine-cleavage complex (GCCc), EC 1.8.1.4
   NAD+ + Dihydrolipolprotein H2S2X → H+ + NADH + Lipoylprotein S2X  (cytosol)
   Genes: NP_764349.1 or NP_764754.1

146. Glycine-cleavage complex (GCCa), EC 1.4.4.2
   Glycine + H+ + Lipoylprotein S2X → CO2 + S Aminomethyldihydrolipoylprotein CH6NS2X  (cytosol)
   Genes: NP_764775.1 and NP_764776.1

147. Glycine hydroxymethyltransferase, reversible (GHMT2r), EC 2.1.2.1
   L-Serine + 5,6,7,8-Tetrahydrofolate ⇌ Glycine + H2O + 5,10-Methylenetetrahydrofolate  (cytosol)
   Genes: NP_765265.1

148. Glycine Cleavage System (GLYCL), EC 1.8.1.4, 2.1.2.10, 1.4.4.2
   Glycine + NAD+ + 5,6,7,8-Tetrahydrofolate → CO2 + 5,10-Methylenetetrahydrofolate + NADH + Ammonium  (cytosol)
   Genes: NP_764777.1

149. 5,10-methylenetetrahydrofolate reductase (NADH) (MTHFR2), EC 1.5.1.20
   H+ + 5,10-Methylenetetrahydrofolate + NADH → 5-Methyltetrahydrofolate + NAD+  (cytosol)
   Genes: NP_765936.1

150. Methionine synthase (METS), EC 2.1.1.13
   5-Methyltetrahydrofolate + L-Homocysteine → L-Methionine + 5,6,7,8-Tetrahydrofolate  (cytosol)
   Genes: NP_765936.1 and NP_765937.1

151. Methionine adenosyltransferase (METAT), EC 2.5.1.6
   ATP + H2O + L-Methionine → S-Adenosyl-L-methionine + Phosphate + Diphosphate  (cytosol)
   Genes: NP_765013.1

152. Homocysteine S-methyltransferase (HCYSMT), EC 2.1.1.-, 2.1.1.10
   S-Adenosyl-L-methionine + L-Homocysteine → S-Adenosyl-L-homocysteine + H+ + L-Methionine  (cytosol)
   Genes: NP_765936.1

153. 5 methyltetrahydropteroyltriglutamate homocysteine S methyltransferase (MHPGLUT), EC 2.1.1.14
   5 Methyltetrahydropteroyltri L glutamate C25H36N8O12 + L-Homocysteine ⇌ Tetrahydropteroyltri L glutamate C24H34N8O12 + L-Methionine  (cytosol)
   Genes: NP_765937.1

154. Uroporphyrinogen methyltransferase (UPP3MT), EC 2.1.1.107
   2 S-Adenosyl-L-methionine + Uroporphyrinogen III → 2 S-Adenosyl-L-homocysteine + Dihydrosirohydrochlorin + H+  (cytosol)
   Genes: NP_765531.1 or NP_765733.1

155. Sirohydrochlorin dehydrogenase (NAD) (SHCHD2), EC 1.3.1.76
   Dihydrosirohydrochlorin + NAD+ → H+ + NADH + Sirohydrochlorin  (cytosol)
   Genes: NP_765732.1

156. Sirohydrochlorin ferrochelatase (SHCHF), EC 4.99.1.4
   Fe2+ + Sirohydrochlorin → 3 H+ + Siroheme  (cytosol)
   Genes: NP_765534.1 or NP_765732.1

157. URFGTT, EC 2.1.1.201, 2.1.1.163
   2-Octaprenyl-6-methoxy-1,4-benzoquinone + S-Adenosyl-L-methionine → 2-Octaprenyl-3-methyl-6-methoxy-1,4-benzoquinone + S-Adenosyl-L-homocysteine + H+  (cytosol)
   Genes: NP_764713.1

158. 5 10 methylenetetrahydrofolatereductase  NADPH (MTHFR3), EC 1.5.1.20
   H+ + 5,10-Methylenetetrahydrofolate + NADPH → 5-Methyltetrahydrofolate + NADP+  (cytosol)
   Genes: NP_765936.1

159. Ketol-acid reductoisomerase (2,3-dihydroxy-3-methylbutanoate) (KARA1), EC 1.1.1.383, 1.1.1.86
   (R)-2,3-Dihydroxy-3-methylbutanoate + NADP+ → (S)-2-Acetolactate + H+ + NADPH  (cytosol)
   Genes: NP_765212.1

160. Dihydrodipicolinate synthase (DHDPS)
   L-Aspartate 4-semialdehyde + Pyruvate → 2,3-Dihydrodipicolinate + H+ + 2 H2O  (cytosol)
   Genes: NP_764630.1

161. Dihydrodipicolinate reductase (NADPH) (DHDPRy), EC 1.3.1.26
   2,3-Dihydrodipicolinate + H+ + NADPH → NADP+ + 2,3,4,5-Tetrahydrodipicolinate  (cytosol)
   Genes: NP_764631.1

162. L-lactate dehydrogenase (LDH_L), EC 1.1.1.27
   L-Lactate + NAD+ ⇌ H+ + NADH + Pyruvate  (cytosol)
   Genes: NP_765700.1

163. Pyruvate dehydrogenase (PDH), EC 1.2.1.-, 1.2.1.51, 1.2.4.1, 1.8.1.4, 2.3.1.12
   CoA + NAD+ + Pyruvate → Acetyl-CoA + CO2 + NADH  (cytosol)
   Genes: (NP_763632.1 and NP_764346.1) or (NP_764347.1 and NP_764348.1 and NP_764349.1)

164. Pyruvate,phosphate dikinase. (PPDK), EC 2.7.9.1
   ATP + Phosphate + Pyruvate → AMP + H+ + Phosphoenolpyruvate + Diphosphate  (cytosol)
   Genes: NP_765715.1

165. Enolase (ENO), EC 4.2.1.11
   D-Glycerate 2-phosphate ⇌ H2O + Phosphoenolpyruvate  (cytosol)
   Genes: NP_764116.1

166. 3-phosphoshikimate 1-carboxyvinyltransferase (PSCVT), EC 2.5.1.19
   Phosphoenolpyruvate + Shikimate 5-phosphate ⇌ 5-O-(1-Carboxyvinyl)-3-phosphoshikimate + Phosphate  (cytosol)
   Genes: NP_764708.1

167. Chorismate synthase (CHORS), EC 4.2.3.5
   5-O-(1-Carboxyvinyl)-3-phosphoshikimate → Chorismate + Phosphate  (cytosol)
   Genes: NP_764710.1

168. Anthranilate synthase (ANS), EC 4.1.3.27
   Chorismate + L-Glutamine → Anthranilate + L-Glutamate + H+ + Pyruvate  (cytosol)
   Genes: (NP_764043.1 and NP_764603.1) or (NP_764603.1 and NP_764604.1)

169. Anthranilate phosphoribosyltransferase (ANPRT), EC 2.4.2.18
   Anthranilate + 5-Phospho-alpha-D-ribose 1-diphosphate → Diphosphate + N-(5-Phospho-D-ribosyl)anthranilate  (cytosol)
   Genes: NP_764605.1

170. Phosphoribosylanthranilate isomerase (irreversible) (PRAIi), EC 5.3.1.24
   N-(5-Phospho-D-ribosyl)anthranilate → 1-(2-Carboxyphenylamino)-1-deoxy-D-ribulose 5-phosphate  (cytosol)
   Genes: NP_764607.1

171. Indole-3-glycerol-phosphate synthase (IGPS), EC 4.1.1.48
   1-(2-Carboxyphenylamino)-1-deoxy-D-ribulose 5-phosphate + H+ → C'-(3-Indolyl)-glycerol 3-phosphate + CO2 + H2O  (cytosol)
   Genes: NP_764606.1

172. Tryptophan synthase (indoleglycerol phosphate) (TRPS1), EC 4.2.1.20
   C'-(3-Indolyl)-glycerol 3-phosphate + L-Serine → Glyceraldehyde 3-phosphate + H2O + L-Tryptophan  (cytosol)
   Genes: NP_764608.1 and NP_764609.1

173. Tryptophan synthase (indoleglycerol phosphate) (TRPS3), EC 4.1.2.8, 4.2.1.20
   C'-(3-Indolyl)-glycerol 3-phosphate → Glyceraldehyde 3-phosphate + Indole  (cytosol)
   Genes: NP_764609.1

174. Tryptophan synthase (indole) (TRPS2), EC 4.2.1.122, 4.2.1.20
   Indole + L-Serine → H2O + L-Tryptophan  (cytosol)
   Genes: NP_764609.1

175. Chorismate mutase (CHORM), EC 5.4.99.5
   Chorismate → Prephenate  (cytosol)
   Genes: NP_764881.1 or NP_764965.1

176. Prephenate dehydrogenase (PPND), EC 1.3.1.12
   NAD+ + Prephenate → 3-(4-Hydroxyphenyl)pyruvate + CO2 + NADH  (cytosol)
   Genes: NP_764602.1

177. Prephenate dehydratase (PPNDH), EC 4.2.1.51, 4.2.1.91
   H+ + Prephenate → CO2 + H2O + Phenylpyruvate  (cytosol)
   Genes: NP_765154.1

178. Isochorismate synthase (ICHORS), EC 5.4.4.2
   Chorismate ⇌ Isochorismate  (cytosol)
   Genes: NP_764298.1

179. 2-succinyl-6-hydroxy-2,4-cyclohexadiene 1-carboxylate synthase (SHCHCS2)
   Isochorismate + Succinate semialdehyde-thiamin diphosphate anion → 2-Succinyl-6-hydroxy-2,4-cyclohexadiene-1-carboxylate + Pyruvate + Thiamine diphosphate + H+  (cytosol)
   Genes: NP_764299.1

180. Pyruvate kinase (PYK), EC 2.7.1.40
   ADP + H+ + Phosphoenolpyruvate → ATP + Pyruvate  (cytosol)
   Genes: NP_764928.1

181. Glutamate synthase (NADPH) (GLUSy), EC 1.4.1.13
   2-Oxoglutarate + L-Glutamine + H+ + NADPH → 2 L-Glutamate + NADP+  (cytosol)
   Genes: NP_765866.1 and NP_765867.1

182. Phosphoenolpyruvate carboxykinase (PPCK), EC 4.1.1.49
   ATP + Oxaloacetate → ADP + CO2 + Phosphoenolpyruvate  (cytosol)
   Genes: NP_765014.1

183. Malate oxidase (MOX), EC 1.1.5.4
   L-Malate + O2 → Hydrogen peroxide + Oxaloacetate  (cytosol)
   Genes: NP_763712.1 or NP_763821.1

184. (S)-Malate:(acceptor) oxidoreductase (DMALRED), EC 1.1.5.4
   FAD + L-Malate → FADH2 + Oxaloacetate  (cytosol)
   Genes: NP_763821.1

185. Succinate dehydrogenase (SUCD1), EC 1.3.5.1
   FAD + Succinate ⇌ FADH2 + Fumarate  (cytosol)
   Genes: NP_764395.1 and NP_764396.1 and NP_764397.1

186. 4-(cytidine 5'-diphospho)-2-C-methyl-D-erythritol kinase (CDPMEK), EC 2.7.1.148
   4-(cytidine 5'-diphospho)-2-C-methyl-D-erythritol + ATP → 2-phospho-4-(cytidine 5'-diphospho)-2-C-methyl-D-erythritol + ADP + H+  (cytosol)
   Genes: NP_765843.1

187. Cysteine synthase (CYSS), EC 2.5.1.47, 2.5.1.65
   O-Acetyl-L-serine + Hydrogen sulfide → Acetate + L-Cysteine  (cytosol)
   Genes: NP_765825.1 or NP_765879.1

188. O-succinylhomoserine lyase (L-cysteine) (SHSL1), EC 2.5.1.48
   L-Cysteine + O-Succinyl-L-homoserine → L-Cystathionine + H+ + Succinate  (cytosol)
   Genes: NP_765934.1

189. Cystathionine b-lyase (CYSTL), EC 4.4.1.8
   L-Cystathionine + H2O → L-Homocysteine + Ammonium + Pyruvate  (cytosol)
   Genes: NP_765935.1

190. Diaminopimelate decarboxylase (DAPDC), EC 4.1.1.20
   Meso-2,6-Diaminoheptanedioate + H+ → CO2 + L-Lysine  (cytosol)
   Genes: NP_764635.1

191. CDP-Diacylglycerol synthetase (Saureus) (DASYN_SA)
   CTP + 0.02 Phosphatidate (Saureus) ⇌ 11 H+ + Diphosphate + 0.02 CDPdiacylglycerol (Saureus)  (cytosol)
   Genes: NP_764492.1

192. Deoxyuridine phosphorylase (DURIPP), EC 2.4.2.1, 2.4.2.2, 2.4.2.3, 2.4.2.4
   Deoxyuridine + Phosphate ⇌ 2-Deoxy-D-ribose 1-phosphate + Uracil  (cytosol)
   Genes: NP_765290.1 or NP_765292.1

193. Purine-nucleoside phosphorylase (Deoxyadenosine) (PUNP2), EC 2.4.2.1
   Deoxyadenosine + Phosphate ⇌ 2-Deoxy-D-ribose 1-phosphate + Adenine  (cytosol)
   Genes: NP_765292.1

194. Purine-nucleoside phosphorylase (Adenosine) (PUNP1), EC 2.4.2.1
   Adenosine + Phosphate ⇌ Adenine + Alpha-D-Ribose 1-phosphate  (cytosol)
   Genes: NP_765292.1

195. Nucleotide phosphatase (NP1), EC 2.4.2.1
   H+ + Nicotinate + Alpha-D-Ribose 1-phosphate → Nicotinate D-ribonucleoside + Phosphate  (cytosol)
   Genes: NP_765292.1

196. Fructose-bisphosphatase (FBP), EC 3.1.3.11
   D-Fructose 1,6-bisphosphate + H2O → D-Fructose 6-phosphate + Phosphate  (cytosol)
   Genes: NP_765618.1

197. Ferrochelatase (FCLT), EC 4.99.1.1
   Fe2+ + Protoporphyrin → 2 H+ + Protoheme  (cytosol)
   Genes: NP_765067.1

198. Beta-fructofuranosidase (FFSD), EC 3.2.1.26
   H2O + Sucrose 6-phosphate → D-Fructose + D-Glucose 6-phosphate  (cytosol)
   Genes: NP_765195.1

199. Hexokinase (D-fructose:ATP) (HEX7), EC 2.7.1.1, 2.7.1.4
   ATP + D-Fructose → ADP + D-Fructose 6-phosphate + H+  (cytosol)
   Genes: NP_765194.1

200. Glucose 6-phosphate dehydrogenase (G6PDH2r), EC 1.1.1.363, 1.1.1.49
   D-Glucose 6-phosphate + NADP+ ⇌ 6-phospho-D-glucono-1,5-lactone + H+ + NADPH  (cytosol)
   Genes: NP_764743.1

201. 6-phosphogluconolactonase (PGL), EC 3.1.1.31
   6-phospho-D-glucono-1,5-lactone + H2O → 6-Phospho-D-gluconate + H+  (cytosol)
   Genes: NP_765159.1

202. Glycerol-3-phosphate dehydrogenase (ubiquinone-8) (G3PD5)
   Glycerol 3-phosphate + Ubiquinone-8 → Dihydroxyacetone phosphate + Ubiquinol-8  (cytosol)
   Genes: NP_764534.1

203. Glycerol-3-phosphate dehydrogenase (menaquinone-8) (G3PD6)
   Glycerol 3-phosphate + Menaquinone 8 → Dihydroxyacetone phosphate + Menaquinol 8  (cytosol)
   Genes: NP_764534.1

204. Glutamyl-tRNA reductase (GLUTRR), EC 1.2.1.70
   L-Glutamyl-tRNA(Glu) + 3 H+ + NADPH → L-Glutamate 1-semialdehyde + NADP+ + TRNA (Glu)  (cytosol)
   Genes: NP_764902.1

205. Glutamate-1-semialdehyde aminotransferase (G1SAT), EC 5.4.3.8
   L-Glutamate 1-semialdehyde → 5-Amino-4-oxopentanoate  (cytosol)
   Genes: NP_764897.1 or NP_765103.1

206. Porphobilinogen synthase (PPBNGS), EC 4.2.1.24
   2 5-Amino-4-oxopentanoate → H+ + 2 H2O + Porphobilinogen  (cytosol)
   Genes: NP_764898.1

207. Hydroxymethylbilane synthase (HMBS), EC 2.5.1.61, 4.3.1.8
   H2O + 4 Porphobilinogen → Hydroxymethylbilane + 4 Ammonium  (cytosol)
   Genes: NP_764900.1

208. Uroporphyrinogen-III synthase (UPP3S), EC 4.2.1.75
   Hydroxymethylbilane → H2O + Uroporphyrinogen III  (cytosol)
   Genes: NP_764899.1

209. Glycolate dehydrogenase (NAD) (GLYCLTDx), EC 1.1.1.26, 1.1.1.29, 1.1.1.79
   Glyoxylate + H+ + NADH → Glycolate + NAD+  (cytosol)
   Genes: NP_764177.1 or NP_765101.1

210. Glycolate dehydrogenase (NADP) (GLYCLTDy), EC 1.1.1.79
   Glyoxylate + H+ + NADPH → Glycolate + NADP+  (cytosol)
   Genes: NP_764177.1 or NP_765101.1

211. GTP cyclohydrolase II (GTPCII)
   GTP + 3 H2O → Formate + 2 H+ + Diphosphate + 2 5 Diamino 6 hydroxy 4 5 phosphoribosylamino pyrimidine  (cytosol)
   Genes: NP_764994.1

212. Diaminohydroxyphosphoribosylaminopyrimidine deaminase (DHPPDA)
   H+ + H2O + 2 5 Diamino 6 hydroxy 4 5 phosphoribosylamino pyrimidine → 5-Amino-6-(5'-phosphoribosylamino)uracil + Ammonium  (cytosol)
   Genes: NP_764996.1

213. 5-amino-6-(5-phosphoribosylamino)uracil reductase (APRAUR), EC 1.1.1.193
   5-Amino-6-(5'-phosphoribosylamino)uracil + H+ + NADPH → 5-Amino-6-(5'-phosphoribitylamino)uracil + NADP+  (cytosol)
   Genes: NP_764993.1 and NP_764995.1

214. Pyrimidine phosphatase (PMDPHT), EC 3.1.3.-, 3.1.3.104
   5-Amino-6-(5'-phosphoribitylamino)uracil + H2O → 4-(1-D-Ribitylamino)-5-aminouracil + Phosphate  (cytosol)
   Genes: NP_764993.1 and NP_764995.1

215. Histidinol dehydrogenase (HISTD), EC 1.1.1.23
   H2O + L-Histidinol + 2 NAD+ → 3 H+ + L-Histidine + 2 NADH  (cytosol)
   Genes: NP_763827.1

216. Hydroxypyruvate reductase (NADH) (HPYRRx), EC 1.1.1.26, 1.1.1.29, 1.1.1.81
   H+ + Hydroxypyruvate + NADH → (R)-Glycerate + NAD+  (cytosol)
   Genes: NP_764177.1 or NP_765101.1 or NP_765434.1

217. Glycerate kinase (GLYCK), EC 2.7.1.31
   ATP + (R)-Glycerate → 3-Phospho-D-glycerate + ADP + H+  (cytosol)
   Genes: NP_764079.1 or NP_765554.1

218. Phosphoglycerate dehydrogenase (PGCD), EC 1.1.1.95
   3-Phospho-D-glycerate + NAD+ → 3-Phosphohydroxypyruvate + H+ + NADH  (cytosol)
   Genes: NP_764956.1 or NP_765101.1

219. Phosphoglycerate mutase (PGM), EC 5.4.2.1, 5.4.2.11, 5.4.2.12
   D-Glycerate 2-phosphate ⇌ 3-Phospho-D-glycerate  (cytosol)
   Genes: NP_764115.1 or NP_764142.1 or NP_765550.1 or NP_765701.1 or NP_765919.1

220. Glycerate kinase (GLYCK2), EC 2.7.1.165, 2.7.1.31
   ATP + (R)-Glycerate → D-Glycerate 2-phosphate + ADP + H+  (cytosol)
   Genes: NP_764079.1

221. Hydroxypyruvate reductase (NADPH) (HPYRRy), EC 1.1.1.-, 1.1.1.79, 1.1.1.81
   H+ + Hydroxypyruvate + NADPH → (R)-Glycerate + NADP+  (cytosol)
   Genes: NP_764177.1 or NP_765101.1

222. Homoserine dehydrogenase (NADPH) (HSDy), EC 1.1.1.3
   L-Homoserine + NADP+ ⇌ L-Aspartate 4-semialdehyde + H+ + NADPH  (cytosol)
   Genes: NP_764564.1

223. Aspartate-semialdehyde dehydrogenase (ASAD), EC 1.2.1.11
   L-Aspartate 4-semialdehyde + NADP+ + Phosphate ⇌ 4-Phospho-L-aspartate + H+ + NADPH  (cytosol)
   Genes: NP_764629.1

224. Homoserine kinase (HSK), EC 2.7.1.39
   ATP + L-Homoserine → ADP + H+ + O-Phospho-L-homoserine  (cytosol)
   Genes: NP_764566.1

225. Threonine synthase (THRS), EC 4.2.3.1
   H2O + O-Phospho-L-homoserine → Phosphate + L-Threonine  (cytosol)
   Genes: NP_764565.1

226. THRAi, EC 4.1.2.5
   L-Threonine → Acetaldehyde + Glycine  (cytosol)
   Genes: NP_764550.1

227. 3-isopropylmalate dehydrogenase (IPMD), EC 1.1.1.85
   3-Carboxy-2-hydroxy-4-methylpentanoate + NAD+ → 3-Carboxy-4-methyl-2-oxopentanoate + H+ + NADH  (cytosol)
   Genes: NP_765214.1

228. 2-Oxo-4-methyl-3-carboxypentanoate decarboxylation (OMCDC), EC 1.1.1.85
   3-Carboxy-4-methyl-2-oxopentanoate + H+ → 4-Methyl-2-oxopentanoate + CO2  (cytosol)
   Genes: NP_765214.1 (can also be spontaneous)

229. 3-isopropylmalate dehydratase (IPPMIa), EC 4.2.1.33
   3-Carboxy-2-hydroxy-4-methylpentanoate ⇌ 2-Isopropylmaleate + H2O  (cytosol)
   Genes: NP_765215.1 and NP_765216.2

230. Alpha glucosidase (MALT), EC 3.2.1.20
   H2O + Maltose → 2 D-Glucose  (cytosol)
   Genes: NP_764746.1

231. Hexokinase (D-glucose:ATP) (HEX1), EC 2.7.1.1, 2.7.1.2
   ATP + D-Glucose → ADP + D-Glucose 6-phosphate + H+  (cytosol)
   Genes: NP_764788.1

232. Myo-inositol 1-phosphatase (MI1PP), EC 3.1.3.25
   H2O + 1D-myo-Inositol 1-phosphate → Myo-Inositol + Phosphate  (cytosol)
   Genes: NP_764360.1 or NP_765439.1

233. Pyridoxine 5-phosphate phosphatase (PDXPP), EC 3.1.3.74
   H2O + Pyridoxine 5'-phosphate → Phosphate + Pyridoxine  (cytosol)
   Genes: NP_764176.1 or NP_764225.1

234. Phosphoglycolate phosphatase (PGLYCP), EC 3.1.3.18
   2-Phosphoglycolate + H2O → Glycolate + Phosphate  (cytosol)
   Genes: NP_763877.1 or NP_763898.1 or NP_765450.1

235. Phosphomannomutase (PMANM), EC 5.4.2.8
   D-Mannose 1-phosphate ⇌ D-Mannose 6-phosphate  (cytosol)
   Genes: NP_765597.1

236. Phosphomevalonate kinase (PMEVK), EC 2.7.4.2
   ATP + R 5 Phosphomevalonate → ADP + R 5 Diphosphomevalonate  (cytosol)
   Genes: NP_763918.1

237. Diphosphomevalonate decarboxylase (DPMVD), EC 4.1.1.33
   ATP + R 5 Diphosphomevalonate → ADP + CO2 + Isopentenyl diphosphate + Phosphate  (cytosol)
   Genes: NP_763917.1

238. Dimethylallyltranstransferase (DMATT), EC 2.5.1.1
   Dimethylallyl diphosphate + Isopentenyl diphosphate → Geranyl diphosphate + Diphosphate  (cytosol)
   Genes: NP_764757.1

239. Geranyltranstransferase (GRTT), EC 2.5.1.10
   Geranyl diphosphate + Isopentenyl diphosphate → Farnesyl diphosphate + Diphosphate  (cytosol)
   Genes: NP_764757.1

240. Isopentenyl-diphosphate D-isomerase (IPDDI), EC 5.3.3.2
   Isopentenyl diphosphate ⇌ Dimethylallyl diphosphate  (cytosol)
   Genes: NP_765480.1

241. Undecaprenyl-diphosphate synthase (UDPDPS)
   Isopentenyl diphosphate + All trans Decaprenyl diphosphate + 3 H+ → Diphosphate + Undecaprenyl diphosphate  (cytosol)
   Genes: NP_764491.1

242. Phosphoribosylpyrophosphate synthetase (PRPPS), EC 2.7.6.1
   ATP + Alpha-D-Ribose 5-phosphate ⇌ AMP + H+ + 5-Phospho-alpha-D-ribose 1-diphosphate  (cytosol)
   Genes: NP_765838.1

243. ATP phosphoribosyltransferase (ATPPRT), EC 2.4.2.17
   ATP + 5-Phospho-alpha-D-ribose 1-diphosphate + 6 H+ → Diphosphate + 1-(5-Phosphoribosyl)-ATP  (cytosol)
   Genes: NP_763826.1

244. Phosphoribosyl-ATP pyrophosphatase (PRATPP), EC 3.6.1.31
   H2O + 1-(5-Phosphoribosyl)-ATP → 7 H+ + Diphosphate + 1-(5-Phosphoribosyl)-AMP  (cytosol)
   Genes: NP_763832.1

245. Phosphoribosyl-AMP cyclohydrolase (PRAMPC), EC 3.5.4.19
   H2O + 1-(5-Phosphoribosyl)-AMP → 1-(5-Phosphoribosyl)-5-[(5-phosphoribosylamino)methylideneamino]imidazole-4-carboxamide  (cytosol)
   Genes: NP_763832.1

246. 1-(5-phosphoribosyl)-5-[(5-phosphoribosylamino)methylideneamino)imidazole-4-carboxamide isomerase (PRMICI), EC 5.3.1.16
   1-(5-Phosphoribosyl)-5-[(5-phosphoribosylamino)methylideneamino]imidazole-4-carboxamide → 5-[(5-phospho-1-deoxyribulos-1-ylamino)methylideneamino]-1-(5-phosphoribosyl)imidazole-4-carboxamide  (cytosol)
   Genes: NP_763830.1

247. Imidazole-glycerol-3-phosphate synthase (IG3PS), EC 2.4.2.-, 4.1.3.-
   L-Glutamine + 5-[(5-phospho-1-deoxyribulos-1-ylamino)methylideneamino]-1-(5-phosphoribosyl)imidazole-4-carboxamide → 5-Amino-1-(5-Phospho-D-ribosyl)imidazole-4-carboxamide + D-erythro-1-(Imidazol-4-yl)glycerol 3-phosphate + L-Glutamate + H+  (cytosol)
   Genes: NP_763829.1 and NP_763831.1

248. Imidazoleglycerol-phosphate dehydratase (IGPDH), EC 4.2.1.19
   D-erythro-1-(Imidazol-4-yl)glycerol 3-phosphate → H2O + 3-(Imidazol-4-yl)-2-oxopropyl phosphate  (cytosol)
   Genes: NP_763828.1

249. Glutamine phosphoribosyldiphosphate amidotransferase (GLUPRT), EC 2.4.2.14
   L-Glutamine + H2O + 5-Phospho-alpha-D-ribose 1-diphosphate → L-Glutamate + Diphosphate + 5-Phospho-beta-D-ribosylamine  (cytosol)
   Genes: NP_764323.1

250. Hypoxanthine phosphoribosyltransferase (Hypoxanthine) (HXPRT), EC 2.4.2.8
   Hypoxanthine + 5-Phospho-alpha-D-ribose 1-diphosphate → IMP + Diphosphate  (cytosol)
   Genes: NP_765828.1

251. IMP dehydrogenase (IMPD), EC 1.1.1.205
   H2O + IMP + NAD+ → H+ + NADH + Xanthosine 5'-phosphate  (cytosol)
   Genes: NP_765903.1

252. Xanthine phosphoribosyltransferase (XPPT), EC 2.4.2.22, 2.4.2.8
   5-Phospho-alpha-D-ribose 1-diphosphate + Xanthine → Diphosphate + Xanthosine 5'-phosphate  (cytosol)
   Genes: NP_765842.1 or NP_765905.1

253. Raffinose hydrolyzing enzyme (RAFH), EC 3.2.1.26
   H2O + Raffinose → D-Fructose + Melibiose  (cytosol)
   Genes: NP_765195.1

254. Sulfate adenylyltransferase (SADT), EC 2.7.7.4
   ATP + H+ + Sulfate → Adenosine 5'-phosphosulfate + Diphosphate  (cytosol)
   Genes: NP_764275.1 or NP_765730.1

255. L-serine deaminase (SERD_L), EC 4.3.1.15, 4.3.1.17, 4.3.1.19
   L-Serine → Ammonium + Pyruvate  (cytosol)
   Genes: NP_765635.1 and NP_765636.1

256. Shikimate kinase (SHKK), EC 2.7.1.71
   ATP + Shikimate → ADP + H+ + Shikimate 5-phosphate  (cytosol)
   Genes: NP_764779.1

257. O succinylhomoserine lyase  elimination   reversible (SHSL4r), EC 2.5.1.48, 4.2.99.9, 4.3.1.-
   H2O + O-Succinyl-L-homoserine → 2-Oxobutanoate + H+ + Ammonium + Succinate  (cytosol)
   Genes: NP_765878.1

258. Succinate-semialdehyde dehydrogenase (NADP) (SSALy), EC 1.2.1.16, 1.2.1.79
   H2O + NADP+ + Succinic semialdehyde → 2 H+ + NADPH + Succinate  (cytosol)
   Genes: NP_765275.1

259. Succinate dehyrdogenase (SUCD4)
   FADH2 + Ubiquinone-8 → FAD + Ubiquinol-8  (cytosol)
   Genes: NP_764395.1 and NP_764396.1 and NP_764397.1

260. Sucrose hydrolyzing enzyme (SUCR), EC 2.4.1.10, 2.4.1.4, 2.4.1.9, 3.2.1.10, 3.2.1.20, 3.2.1.26, 3.2.1.48
   H2O + Sucrose → D-Fructose + D-Glucose  (cytosol)
   Genes: NP_765195.1

261. Catalase (CAT), EC 1.11.1.21, 1.11.1.6
   2 Hydrogen peroxide → 2 H2O + O2  (cytosol)
   Genes: NP_764571.1

262. Purine nucleoside phosphorylase  nebularine (PUNP8), EC 2.4.2.1
   Nebularine + Phosphate → Purine C5H5N4 + Alpha-D-Ribose 1-phosphate  (cytosol)
   Genes: NP_765292.1

263. Penicillin Amidase (PENAM), EC 3.5.1.11
   Penicillin G C16H18N2O4S + H2O → 6 Aminopenicillanic acid + Phenylacetic acid  (periplasm)
   Genes: NP_763905.1

264. Aminomethyltransferase (FOMETRi), EC 2.1.2.10
   5-Formyltetrahydrofolate + H+ → H2O + 5,10-Methenyltetrahydrofolate  (cytosol)
   Genes: NP_764777.1

265. Diacylglycerol kinase (n-C16:0) (DAGK160), EC 2.7.1.107
   1,2-Diacyl-sn-glycerol (dihexadecanoyl, n-C16:0) + ATP → ADP + H+ + 1,2-dihexadecanoyl-sn-glycerol 3-phosphate  (cytosol)
   Genes: NP_765138.1

266. Purine-nucleoside phosphorylase (Guanosine) (PUNP3), EC 2.4.2.15, 2.4.2.1
   Guanosine + Phosphate → Guanine + Alpha-D-Ribose 1-phosphate  (cytosol)
   Genes: NP_765292.1

267. Purine-nucleoside phosphorylase (Deoxyguanosine) (PUNP4), EC 2.4.2.4, 2.4.2.1
   Deoxyguanosine + Phosphate → 2-Deoxy-D-ribose 1-phosphate + Guanine  (cytosol)
   Genes: NP_765292.1

268. Purine-nucleoside phosphorylase (Xanthosine) (PUNP7), EC 2.4.2.1, 2.4.2.-
   Phosphate + Xanthosine → Alpha-D-Ribose 1-phosphate + Xanthine  (cytosol)
   Genes: NP_765292.1

269. Purine nucleoside phosphorylase (PNP), EC 2.4.2.1, 2.4.2.-
   Phosphate + N Ribosylnicotinamide → H+ + Nicotinamide + Alpha-D-Ribose 1-phosphate  (cytosol)
   Genes: NP_765292.1

270. L-asparaginase (ASNN), EC 3.5.1.1, 3.5.1.38, 3.5.5.4
   L-Asparagine + H2O → L-Aspartate + Ammonium  (cytosol)
   Genes: NP_764722.1

271. Asparagine synthase (glutamine-hydrolysing) (ASNS1), EC 6.3.5.4
   L-Aspartate + ATP + L-Glutamine + H2O → AMP + L-Asparagine + L-Glutamate + H+ + Diphosphate  (cytosol)
   Genes: NP_764323.1

272. Aspartate kinase (ASPK), EC 2.7.2.4
   L-Aspartate + ATP → 4-Phospho-L-aspartate + ADP  (cytosol)
   Genes: NP_764563.1 or NP_764628.1

273. Pyrroline-5-carboxylate reductase (P5CR), EC 1.5.1.2
   1-Pyrroline-5-carboxylate + 2 H+ + NADPH → NADP+ + L-Proline  (cytosol)
   Genes: NP_764741.1

274. Proline dehydrogenase (PROD2), EC 1.5.-.-, 1.5.99.8
   FAD + L-Proline → 1-Pyrroline-5-carboxylate + FADH2 + H+  (cytosol)
   Genes: NP_764992.1